EC 3.4.19.3, pyroglutamyl-peptidase I (SABIO-RK enzyme)
Other names: pyroglutamidase; 5-oxoprolyl-peptidase; pyrase; pyroglutamate aminopeptidase; pyroglutamyl aminopeptidase; L-pyroglutamyl peptide hydrolase; pyrrolidone-carboxyl peptidase; pyrrolidone-carboxylate peptidase; pyrrolidonyl peptidase; L-pyrrolidonecarboxylate peptidase; pyrrolidonecarboxylyl peptidase
Class: Hydrolases > Acting on peptide bonds (peptide hydrolases) > Omega peptidases

Reactions measured:
- H2O + L-Pyroglutamyl-beta-naphthylamide <-> 5-Oxo-L-proline + 2-Naphthylamine
- H2O + L-Pyroglutamyl-p-nitroanilide <-> 5-Oxo-L-proline + 4-Nitroaniline
- H2O + L-gamma-Glutamyl-p-nitroanilide <-> L-Glutamate + 4-Nitroaniline